# TIP60-C complex

Organism: Homo sapiens
Source: CORUM
Cell line: K-562 cells
Purification: coimmunoprecipitation; electron tomography
Reference: PMID 39260417

In humans, the TIP60-C complex is a 1.8 MDa assembly of 20-subunit that impacts chromatin structure via two enzymatic activities: acetylation of histones H4 and H2A as well as incorporation, driven by an ATPase situated within subunit EP400, of histone variant H2A.Z instead of the canonical H2A2.

Subunits (23):
- RUVBL2 (RuvB like AAA ATPase 2): RuvB-like 2
- MEAF6 (MYST/Esa1 associated factor 6): Chromatin modification-related protein MEAF6
- DMAP1 (DNA methyltransferase 1 associated protein 1): DNA methyltransferase 1-associated protein 1
- RUVBL1 (RuvB like AAA ATPase 1): RuvB-like 1
- MRGBP (MRG domain binding protein): MRG/MORF4L-binding protein
- ING3 (inhibitor of growth family member 3): Inhibitor of growth protein 3
- H2AZ2 (H2A.Z variant histone 2): Histone H2A.V
- EP400 (E1A binding protein p400): E1A-binding protein p400
- H2AC20 (H2A clustered histone 20): Histone H2A type 2-C
- KAT5 (lysine acetyltransferase 5): Histone acetyltransferase KAT5
- H2BC18 (H2B clustered histone 18): Histone H2B type 2-F
- CREB3L2 (cAMP responsive element binding protein 3 like 2): Cyclic AMP-responsive element-binding protein 3-like protein 2
- VPS72 (vacuolar protein sorting 72 homolog): Vacuolar protein sorting-associated protein 72 homolog
- EPC1 (enhancer of polycomb 1): Enhancer of polycomb homolog 1
- MORF4L2 (mortality factor 4 like 2): Mortality factor 4-like protein 2
- YEATS4 (YEATS domain containing 4): YEATS domain-containing protein 4
- MBTD1 (mbt domain containing 1): MBT domain-containing protein 1
- TRRAP (transformation/transcription domain associated protein): Transformation/transcription domain-associated protein
- MORF4L1 (mortality factor 4 like 1): Mortality factor 4-like protein 1
- BRD8 (bromodomain containing 8): Bromodomain-containing protein 8
- ACTL6A (actin like 6A): Actin-like protein 6A
- ACTBL2 (actin beta like 2): Beta-actin-like protein 2
- TUBB (tubulin beta class I): Tubulin beta chain

Synonyms: TIP60-EP400 complex
Functions: histone acetyltransferase activity; chromatin remodeling
